Pathway figure: Immunomodulatory Effects of an Aqueous Extract of Black Radish on Mouse Macrophages via the TLR2/4-Mediated Signaling Pathway
Paper: Immunomodulatory Effects of an Aqueous Extract of Black Radish on Mouse Macrophages via the TLR2/4-Mediated Signaling Pathway. Hyungsik Jeon, et al. Pharmaceuticals (Basel). 2022 Nov;15(11):1376. PMC9697478, F13
Possible Homo sapiens genes, matched automatically to the figure's text: STAT3, TLR4, TLR2, IL16
Possible Mus musculus genes, matched automatically to the figure's text: Stat3, Tlr4, Tlr2, Il16

Caption: Schematic illustration of the immunomodulatory effects of BRHE in a mouse macrophage. BRHE may be beneficial in triggering immunomodulatory effects, which may be mediated by TLR2/4–MAPK–NFkβ–Akt–STAT3 signal transduction pathway activation. The arrows represent activation, while the T-shaped arrows indicate inhibition. TLR2/4, toll-like receptor2/4; BRHE, black radish hot extract; MAPK, mitogen-activated protein kinase; MyD88, myeloid differentiation primer response 88; TRAF6, tumor necrosis factor receptor-associated factor 6; Akt, protein kinase B; ERK, extracellular signal regulated protein; JNK, c-Jun NH-2 terminal protein; NFkβ, nuclear factor kappaβ; STAT3, signal transduction activator of transcription 3; iNOS, inducible nitric oxide synthase; NO, nitric oxide; COX-2, cyclooxygenase-2; TLR4, toll-like receptor 4; TNF-α, tumor necrosis factor alpha; IL-1β, interleukin 1β.
